aerobactin minus Fe3 (cpd15411) in ModelSEED biochemistry

formula C22H33N4O13, charge -3, mass 561.0

BiGG arbtn, arbtn_fe3

Formed in:
- FADH2 + 2 Aerobactin <=> FAD + 2 H+ + 2 Fe+2 + 2 aerobactin minus Fe3 (rxn08145)
- FMNH2 + 2 Aerobactin <=> FMN + 2 H+ + 2 Fe+2 + 2 aerobactin minus Fe3 (rxn08146)
- Reduced riboflavin + 2 Aerobactin <=> 2 H+ + Riboflavin + 2 Fe+2 + 2 aerobactin minus Fe3 (rxn08147)
- H+ [outside] + aerobactin minus Fe3 [outside] <=> H+ [inside] + aerobactin minus Fe3 [third compartment] (rxn08148)
- H+ [outside] + aerobactin minus Fe3 [inside] <=> H+ [inside] + aerobactin minus Fe3 [outside] (rxn08150)
Consumed in:
- Fe+3 + aerobactin minus Fe3 <=> Aerobactin (rxn08144)